Organism: Various betaproteobacteria
Source: RegPrecise 3
Regulator type: Transcription factor
Regulation mode: repressor (activator)
Genomes: Methylobacillus flagellatus KT (5 genes); Methylotenera mobilis JLW8 (5 genes)
Most common sites: TGTAAGTCCTTCGGTCAATACTAACA, TGTTAGTATTGACCGAAGGACTTACA, TGTGATTAAATTGCACATTATTCAAA, TTTGAATAATGTGCAATTTAATCACA

Regulated gene orthologs, most conserved first:
- modE2 (Molybdate-responsive transcriptional regulator ModE2, ModE family): 2 of 2 genomes (Mfla_2293, Mmol_2126)
- moaA (Molybdenum cofactor biosynthesis protein MoaA): 1 of 2 genomes (Mfla_2294)
- mobA (Molybdopterin-guanine dinucleotide biosynthesis protein MobA): 1 of 2 genomes (Mfla_2295)
- mobB (Molybdopterin-guanine dinucleotide biosynthesis protein MobB): 1 of 2 genomes (Mfla_2296)
- moeA (Molybdopterin biosynthesis protein MoeA): 1 of 2 genomes (Mfla_2297)
- Mfla_0622 (Conserved hypothetical protein): 1 of 2 genomes (Mmol_2127)
- modA (Molybdenum ABC transporter, periplasmic molybdenum-binding protein ModA (TC 3.A.1.8.1)): 1 of 2 genomes (Mmol_2128)
- modB (Molybdenum transport system permease protein ModB (TC 3.A.1.8.1)): 1 of 2 genomes (Mmol_2129)
- modC (Molybdenum transport ATP-binding protein ModC (TC 3.A.1.8.1)): 1 of 2 genomes (Mmol_2130)

Regulog: ModE2 - Various betaproteobacteria
Biological process: Molybdopterin biosynthesis
Effector: Molybdate
Regulator family: ModE
